The mechanism by which HIV-1 Vpr promotes KSHV latency and cytokine production
Upregulation of MicroRNA 711 Mediates HIV-1 Vpr Promotion of Kaposi's Sarcoma-Associated Herpesvirus Latency and Induction of Pro-proliferation and Pro-survival Cytokines by Targeting the Notch/NF-κB-Signaling Axis. Qin Yan, et al. J Virol. 2018 Sep 15;92(18):e00580-18. PMC6146700, FIG 8

Schematic illustration of the mechanism by which HIV-1 Vpr promotes KSHV latency and cytokine production. In addition to upregulation of cellular miR-942-5p, which targets IκBα to activate NF-κB pathway, soluble Vpr also upregulates miR-711, which targets Notch1 3′UTR, to inactivate Notch signaling following internalization into PEL cells. Vpr inhibition of Notch1 leads to less cleavage of Notch1 into the intracellular domain (ICN), which subsequently translocates into the nucleus and is incapable of driving IκBα gene transcription and therefore will increase the basal NF-κB activity. The outcomes of Vpr-activated NF-κB signaling, whether by the miR-711/Notch axis or miR-942-5p/IκBα axis, result in inhibition of the KSHV lytic replication program and induction of cytokines.

Text mining of the figure suggests these Homo sapiens genes: CHUK, NOTCH2, NFKBIA, IKBKG, NFKB1, CSHL1, IKBKB, NOTCH4, NOTCH1, NOTCH3
